Curated chemical-gene interactions, Comparative Toxicogenomics Database
Organism: Homo sapiens

The compound results in increased expression of mRNA:
- SOD2 (PMID 25766656)

The compound results in increased expression of protein:
- SOD2 (PMID 25766656)

Effects on cell and tissue processes:
- the compound results in decreased superoxide anion generation, in Endothelial Cells, Mitochondria (PMID 25766656)

Compound: bavachalcone (MeSH C508227)
